Organism: Bos taurus
Type: enzyme
General function: Involved in MHC class I protein binding

## Associated metabolites
Sucrose

Protein: Natural killer cell receptor group D variant 1 (gene KLRC, UniProt Q95JG6, BMDBP02022)